Organism: Pseudomonas aeruginosa PAO1
Location: Cytoplasmic
Specific function: phosphotransferase activity, alcohol group as acceptor

Protein: probable 2-ketogluconate kinase (PA2261); also called kguK; kgk